Organism: Cereibacter sphaeroides (strain ATCC 17029 / ATH 2.4.9) (Rhodobacter sphaeroides)

Sub-pathway: betaine from betaine aldehyde
Step 1 of 1: Betaine aldehyde dehydrogenase, gene betB (Rsph17029_0855), UniProt A3PI00, EC 1.2.1.8
  betaine aldehyde + NAD(+) + H2O => glycine betaine + NADH + 2 H(+) [RHEA:15305]
  Cofactors: K(+)
  Evidence for the pathway: by sequence model

Pathway: betaine biosynthesis via choline pathway (amine and polyamine biosynthesis) in Cereibacter sphaeroides (strain ATCC 17029 / ATH 2.4.9) (Rhodobacter sphaeroides).
